MNXR171234: reaction in the MetaNetX namespace

Reaction: hexadecanoate (MNXM108) + dihexadecanoylglycerol (MNXM743053) = trihexadecanoylglycerol (MNXM22187) + H2O (WATER)
Not balanced or not checked.
Compounds:
- hexadecanoate (MNXM108; chebi:7896), C16H31O2, charge -1, SMILES CCCCCCCCCCCCCCCC(=O)[O-]
- dihexadecanoylglycerol (MNXM743053; chebi:142940), C19H36O4*2, charge 0, SMILES [*]OCC(COC(=O)CCCCCCCCCCCCCCC)O[*]
- trihexadecanoylglycerol (MNXM22187; chebi:77393), C51H98O6, charge 0, SMILES CCCCCCCCCCCCCCCC(=O)OCC(COC(=O)CCCCCCCCCCCCCCC)OC(=O)CCCCCCCCCCCCCCC
- H2O (WATER; mnx:WATER), H2O, charge 0, SMILES [H]O[H]

The same reaction in each source database:
- Rhea 59024: trihexadecanoylglycerol + H2O = dihexadecanoylglycerol + hexadecanoate + H(+)
